EC 6.3.2.37: UDP-N-acetylmuramoyl-L-alanyl-D-glutamate--D-lysine ligase

Other names: D-lysine-adding enzyme; UDP-MurNAc-L-Ala-D-Glu:D-Lys ligase
Class: Ligases (EC 6.-.-.-) > Forming carbon-nitrogen bonds (EC 6.3.-.-) > Acid--amino-acid ligases (peptide synthases) (EC 6.3.2.-)
Reaction catalysed:
- UDP-N-acetyl-alpha-D-muramoyl-L-alanyl-D-glutamate + D-lysine + ATP = N(6)-(UDP-N-acetyl-alpha-D-muramoyl-L-alanyl-gamma-D-glutamyl)-D-lysine + ADP + phosphate + H(+)
Rhea reactions: UDP-N-acetyl-alpha-D-muramoyl-L-alanyl-D-glutamate + D-lysine + ATP = N(6)-(UDP-N-acetyl-alpha-D-muramoyl-L-alanyl-gamma-D-glutamyl)-D-lysine + ADP + phosphate + H(+) (RHEA:25273)
Comments:
- Involved in the synthesis of cell-wall peptidoglycan.
- The D-lysine is attached to the peptide chain at the N(6) position.
- The enzyme from Thermotoga maritima also performs the reaction of EC 6.3.2.7.
- Formerly EC 6.3.2.n1.
Pathways recorded on its proteins:
- Cell wall biogenesis; peptidoglycan biosynthesis (1)

Swiss-Prot proteins (1 in 1 organisms):
- Thermotoga maritima (strain ATCC 43589 / DSM 3109 / JCM 10099 / NBRC 100826 / MSB8): murE (Q9WY79)
